hsa-miR-3126-5p
Homo sapiens, miRTarBase

Content: experimentally tested microRNA to target interactions; genes are those of the organism named

Repressed targets with strong evidence (1):
- KLK4 (kallikrein related peptidase 4): Luciferase reporter assay, Western blotting, qRT-PCR; PMID 34101307

Weak evidence from HITS-CLIP, PMID 19536157 (2):
- LMF2 (lipase maturation factor 2)
- PRDM12 (PR/SET domain 12)

Weak evidence from HITS-CLIP, PMID 23313552 (3):
- HBS1L (HBS1 like translational GTPase)
- MLLT1 (MLLT1 super elongation complex subunit)
- GSN (gelsolin)

Weak evidence from HITS-CLIP, PMID 23824327 (4):
ACTR2, MORC4, OMA1, SCIMP

Weak evidence from HITS-CLIP, PMID 27418678 (1):
- ACTC1 (actin alpha cardiac muscle 1)

Weak evidence from PAR-CLIP, PMID 20371350 (6):
NCAPH, RRP7A, ENTPD4, ARPC3, MED26, HRH2

Weak evidence from PAR-CLIP, PMID 21572407 (5):
TRAPPC2, UBXN2B, DCAF7, CDC50A, RPS6KA5

Weak evidence from PAR-CLIP, PMID 22012620 (4):
AGK, IER5, VSTM5, ZNF385A

Weak evidence from PAR-CLIP, PMID 22100165 (7):
CDH7 SH3BP5L SMOC1 MED30 HDIP1 ZDHHC3 SLC25A44

Weak evidence from PAR-CLIP, PMID 22291592 (2):
- TRAPPC9 (trafficking protein particle complex subunit 9)
- TMEM119 (transmembrane protein 119)

Weak evidence from PAR-CLIP, PMID 23446348 (3):
- SETBP1 (SET binding protein 1)
- UBL4A (ubiquitin like 4A)
- ZXDB (zinc finger X-linked duplicated B)

Weak evidence from PAR-CLIP, PMID 23592263 (39):
ANKHD1-EIF4EBP3 AQP2 ARF3 ATG13 CCL22 CCND1 CNBP CSTF1 EIF4EBP3 FN3K GPR157 GRB2 HMOX1 HYOU1 IL2RB LINC00598 LINC02691 MTSS2 NCR3LG1 NDUFA5 NFIC PAX5 PCSK9 PGAM4 PLEKHG2
POLR2J3 RAB15 RBM28 SLC7A5 SRCIN1 SUGT1 TMEM37 TNPO2 TPM2 TUBB2A UBA1 UBN2 UPK3BL1 WNT3

Weak evidence from PAR-CLIP, PMID 24398324 (2):
- PLCG2 (phospholipase C gamma 2)
- ZCCHC3 (zinc finger CCHC-type containing 3)

Weak evidence from PAR-CLIP, PMID 26701625 (25):
CAMTA2, CAPN15, CTDSP1, EIF4G1, ELFN2, GABRQ, GNAI2, HDGF, HS6ST1, KMT2D, MKNK2, MSN, NACC1, NACC2, PGAM1, RAB1B, RBM38, SMC1A, SRF, TGFBR3L, TMEM127, TUBB, VEGFA, YWHAZ, ZC3H7B

Weak evidence from PAR-CLIP, PMID 27292025 (7):
ARL6IP1, G6PC3, RPL23A, MYO18A, MDK, PHB2, PMEPA1
